Organism: Chlorobaculum parvum (strain DSM 263 / NCIMB 8327) (Chlorobium vibrioforme subsp. thiosulfatophilum)

Member: Acyl carrier protein, gene acpP (Cpar_0128), UniProt B3QRN4
  Location: Cytoplasm
  Function: Carrier of the growing fatty acid chain in fatty acid biosynthesis.
  Evidence for the pathway: by sequence model

Pathway: fatty acid biosynthesis (lipid metabolism) in Chlorobaculum parvum (strain DSM 263 / NCIMB 8327) (Chlorobium vibrioforme subsp. thiosulfatophilum).
